Enzyme: BTRC
Organism: Homo sapiens
Modification: ubiquitination
Protein name: F-box/WD repeat-containing protein 1A

Substrates and sites (the sources may list a subunit or partner of the modifying enzyme):
- GLI3: Lys773 [SIGNOR; PMID 17283082]; Lys779 [SIGNOR; PMID 17283082]; Lys784 [SIGNOR; PMID 17283082]; Lys800 [SIGNOR; PMID 17283082]
- NHEJ1: Thr181 [SIGNOR; PMID 25661488]